UMP biosynthesis via de novo pathway in Cenarchaeum symbiosum (strain A)

Class: Pyrimidine metabolism

Sub-pathway: (S)-dihydroorotate from bicarbonate
Step 2 of 3: Aspartate carbamoyltransferase catalytic subunit, gene pyrB (CENSYa_1440), UniProt A0RXJ5, EC 2.1.3.2
  carbamoyl phosphate + L-aspartate = N-carbamoyl-L-aspartate + phosphate + H(+) [RHEA:20013]
  Evidence for the pathway: by sequence model

Sub-pathway: UMP from orotate
Step 1 of 2: Orotate phosphoribosyltransferase, gene pyrE (CENSYa_1686), UniProt A0RY85, EC 2.4.2.10
  orotidine 5'-phosphate + diphosphate = orotate + 5-phospho-alpha-D-ribose 1-diphosphate [RHEA:10380]
  Cofactors: Mg(2+)
  Evidence for the pathway: by sequence model
